MNXR202353: reaction in the MetaNetX namespace

Reaction: reduced [NADPH--hemoprotein reductase] (MNXM1090405) + all-trans-13,14-dihydroretinoate (MNXM1378653) + O2 (MNXM735438) = oxidized [NADPH--hemoprotein reductase] (MNXM1090406) + all-trans-4-hydroxy-13,14-dihydroretinoate (MNXM1378823) + H2O (WATER)
Not balanced or not checked.

The same reaction in each source database:
- Rhea 75863: all-trans-13,14-dihydroretinoate + reduced [NADPH--hemoprotein reductase] + O2 = all-trans-4-hydroxy-13,14-dihydroretinoate + oxidized [NADPH--hemoprotein reductase] + H2O + H(+)
